Target: BEX3
Organism: Homo sapiens
Identifier: Q00994
Protein name: Protein BEX3

Regulation collected from pathway and interaction resources:
BDNF (Neurotrophic factor BDNF precursor form) activates BEX3 [CellTalkDB, Fantom5, HPMR, Ramilowski2015, Wang, iTALK; PMID 10764727, 7644540]
NGFR (Tumor necrosis factor receptor superfamily member 16) activates BEX3 [HINT, HPRD, KEGG; PMID 10764727, 17355907]
NTRK3 (NT-3 growth factor receptor) acts on BEX3 [HPRD, PhosphoPoint, SPIKE; PMID 10764727, 16189514]
NGF (Beta-nerve growth factor) acts on BEX3 [CellTalkDB, Fantom5, STRING, iTALK; PMID 32196115]
NTF4 (Neurotrophin-4) activates BEX3 [CellTalkDB, Fantom5, HPMR, Ramilowski2015, Wang, connectomeDB2020, iTALK; PMID 7679912]
AR (Androgen receptor) regulates transcription of BEX3 [HTRIdb; PMID 20610535]
Binding partners, no direction known: BEX3 [HuRI, IntAct; PMID 25416956, 32296183]; CCDC85B [HPRD, SPIKE; PMID 16189514]; FSD2 [HuRI, IntAct; PMID 25416956, 32296183]; NECAB2 [HuRI, IntAct; PMID 25416956, 32296183]; TRAF2 [HPRD, SPIKE; PMID 10514511, 16713569]; TSC1 [InnateDB, Lit-BM-17, SPIKE; PMID 17355907]; USHBP1 [HuRI, IntAct; PMID 25416956, 32296183]; YWHAE [HPRD, KEGG, SPIKE; PMID 11278287, 16189514]

Intercellular roles and location: cell surface, extracellular, intracellular, plasma membrane transmembrane